Curated chemical-gene interactions, Comparative Toxicogenomics Database
Organism: Homo sapiens

Interactions in context:
- the compound results in increased phosphorylation of and results in increased activity of EGFR protein (PMID 29425651)
- the compound results in increased phosphorylation of and results in increased activity of MAPK1 protein (PMID 29425651)
- the compound results in increased phosphorylation of and results in increased activity of MAPK3 protein (PMID 29425651)

Effects on cell and tissue processes:
- the compound promotes the reaction [EGF protein results in increased positive regulation of cell migration], in HaCaT Cells (PMID 29425651)
- the compound promotes the reaction [EGF protein results in increased positive regulation of cell population proliferation], in HaCaT Cells (PMID 29425651)

Compound: astragaloside VI (MeSH C000632696)
